Integrin alphaE-beta7 complex
Organism: Mus musculus
Complex Portal accession: CPX-3127
Also called: alpha-E/beta-7 integrin complex; αEβ7 integrin complex
Assembly: Heterodimer

Cell adhesion, bi-directional signaling receptor which functions as a link between the extra-cellular matrix and the cytoskeleton. Receptor for E-cadherin. It mediates adhesion of intra-epithelial T-lymphocytes to epithelial cell monolayers.

Properties: Heterodimer of an alpha and a beta subunit. The alpha subunit is composed of an heavy and a light chain linked by a disulfide bond. The ligand-binding site forms in a region at the intersection of the integrin alpha-chain beta-propeller and the betaI domain, with the alpha chain being central in determining ligand specificity.

Gene Ontology: cell-matrix adhesion (GO:0007160); transmembrane signaling receptor activity (GO:0004888); integrin-mediated signaling pathway (GO:0007229); alphaE-beta7 integrin complex (GO:0034691)

Components:
1. Itgb7 (Integrin beta-7, UniProt P26011), 1 copy
2. Itgae (Integrin alpha-E, UniProt Q60677), 1 copy

Evidence: biological system reconstruction evidence based on orthology evidence used in manual assertion (ECO:0005544)
References: PMID 19693543, PMID 12297042, PMID 25023170